Possible Homo sapiens genes, matched automatically to the figure's text: TP53, BRCA1, CHEK2, ATM

Caption: Yin and Yang of the ATM-CHK2-p53 signaling pathway upon BRCA1 mutation-associated premature aging and tumorigenesis. ATM-CHK2-p53 signaling pathway senses DNA damage/genomic instability and acts as a gatekeeper to eliminate mutations, but, as a side effect, it may also lead to premature aging.
Paper: The Yin-Yang of DNA Damage Response: Roles in Tumorigenesis and Cellular Senescence. Xiaoman Li, et al. Int J Mol Sci. 2013 Feb;14(2):2431-2448. PMC3587995, Figure 3
Pathway figure: Yin and Yang of the ATM-CHK2-p53 signaling pathway upon BRCA1 mutation-associated premature aging and tumorigenesis
